MIBiG BGC0000193: aclacinomycin

Organism: Streptomyces galilaeus (NCBI taxon 33899)
Biosynthetic class: PKS
Locus: AF264025.1
Annotation: completeness unknown, quality questionable.

Compounds
aclacinomycin: C42H53NO15, 811.3415 Da; SMILES CC[C@]1(C[C@@H](C2=C([C@H]1C(=O)OC)C=C3C(=C2O)C(=O)C4=C(C3=O)C=CC=C4O)OC5CC(C(C(O5)C)OC6CC(C(C(O6)C)OC7CCC(=O)C(O7)C)O)N(C)C)O; database ids pubchem:308141

Genes, in cluster order
aknN (AAF73450.1; 662 aa, - strand): AknN. predicted role: biosynthetic; domains YcaO, TIGR03604
aknO (AAF73451.1; 272 aa, + strand): putative activator. predicted role: regulatory
aknP (AAF73452.1; 434 aa, - strand): putative 3-dehydratase. predicted role: biosynthetic, additional; domains DegT_DnrJ_EryC1
aknQ (AAF73453.1; 329 aa, + strand): putative 3-ketoreductase. predicted role: biosynthetic, additional
aknR (AAF73454.1; 323 aa, - strand): putative dTDP-glucose 4, 6-dehydratase. predicted role: biosynthetic, additional; domain order NAD_binding_4
aknS (AAF73455.1; 443 aa, - strand): putative glycosyl transferase. predicted role: biosynthetic, additional; domains MGT
aknT (AAF73456.1; 443 aa, - strand): AknT. predicted role: biosynthetic, additional; domains p450
aknU (AAF73457.1; 267 aa, - strand): putative aklaviketone reductase. predicted role: biosynthetic, additional
aknV (AAF73458.1; 144 aa, - strand): AknV
aknW (AAF73459.1; 259 aa, + strand): putative cyclase
aknX2 (AAF73460.1; 238 aa, + strand): putative aminomethylase. predicted role: biosynthetic, additional
aknY (AAF73461.1; 291 aa, - strand): putative dTDP-1-glucose synthase. predicted role: biosynthetic, additional; domains NTP_transf_3
aknZ (AAF73462.1; 341 aa, + strand): putative aminotransferase. predicted role: biosynthetic, additional; domain order Aminotran_5

References: PMID 11016846